MNXR96624: Ethanolamine phosphotransferase (C18:2,C16:0)

Reaction: CMP (MNXM1103302) + Phosphatidylethanolamine (homo sapiens, C18:2, C16:0) (MNXM148427) = CDP-ethanolamine (MNXM1103456) + Diacylglycerol (homo sapiens, C18:2, C16:0) (MNXM146268)
Not balanced or not checked.
Compounds:
- CMP (MNXM1103302; chebi:60377), C9H12N3O8P, charge -2, SMILES NC1=NC(=O)N([C@@H]2O[C@H](COP(=O)([O-])[O-])[C@@H](O)[C@H]2O)C=C1
- Phosphatidylethanolamine (homo sapiens, C18:2, C16:0) (MNXM148427; biggM:pe_hs_18_2_16_0)
- CDP-ethanolamine (MNXM1103456; chebi:57876), C11H19N4O11P2, charge -1, SMILES NC1=NC(=O)N([C@@H]2O[C@H](COP(=O)([O-])OP(=O)([O-])OCC[NH3+])[C@@H](O)[C@H]2O)C=C1
- Diacylglycerol (homo sapiens, C18:2, C16:0) (MNXM146268; biggM:dag_hs_18_2_16_0)

The same reaction in each source database:
- BiGG CEPTE_18_2_16_0 (Ethanolamine phosphotransferase (C18:2,C16:0)): CMP C9H12N3O8P + H+ + Phosphatidylethanolamine (homo sapiens, C18:2, C16:0) = CDPethanolamine C11H19N4O11P2 + Diacylglycerol (homo sapiens, C18:2, C16:0)
